Organism: Homo sapiens
Source: DisGeNet, disease

Members (44):
1. ALK, AMOT, APC, BRAF, CCND1, CDK4, CDKN2A, CTNNB1, CYP2C9, DAPK1, DLL1, DTX2, EGFR, EML4, FJX1, HES5, HRAS, IDH1, IL2, IQGAP1, IQGAP2, ITGB2, MGMT, MLH1, MSH2, MSH6, NRARP, PCNA, PMS2, PON1, PTCH1, PTEN, RELA, S100B, SIRT1, SMO, SOD2, SOX2, SPP1, TGFBR2, TGM2, TP53, VEGFA, YAP1

Category: Malignant neoplasm of brain